A compound

## Properties
Formula: C22H46N4O
Exact mass: 382.3672
Mol weight: 382.63

The compound described above: Pithecolobine
KEGG compound C10611

## Cross-references
CAS: 22368-82-7
PubChem: 12794
KNApSAcK: C00002357
NIKKAJI: J11.502I
